Relations of Homo sapiens TARS2 in Comparative Toxicogenomics Database, through Pathway Commons

TARS2 is affected by (-)-epigallocatechin 3-gallate [PMID 22079256]; Aflatoxin B2 alpha [PMID 30157460]; Enterolactone [PMID 19167446]; Lactic Acid [PMID 30851411]; aflatoxin B1 [PMID 27153756]; benzo[a]pyrene [PMID 30157460]; bisphenol A [PMID 29275510, 30816183, 32528016, 34947998]; carbamazepine [PMID 25979313]; copper(II) sulfate [PMID 19549813]; coumestrol [PMID 19167446]; cyclosporin A [PMID 25562108]; hydrogen peroxide [PMID 18951874]; lipopolysaccharide [PMID 31059760]; paracetamol [PMID 25704631, 31059760]; phenobarbital [PMID 19159669]; potassium chromate [PMID 22079256]; potassium dichromate [PMID 23718831]; theophylline [PMID 18951874].